Organism: Homo sapiens
Source: CORUM
Cell line: HaCaT cells
Purification: coimmunoprecipitation; proximity ligation assay
Reference: PMID 25133494

Subunits (2):
- SMAD2 (SMAD family member 2): Mothers against decapentaplegic homolog 2
- PARP2 (poly(ADP-ribose) polymerase 2): Poly [ADP-ribose] polymerase 2

Complex: PARP2-SMAD2 complex
TGFbeta induces formation of endogenous complexes between Smads and PARP-1/2 in HaCaT cells. Smads interact with and activate auto-ADP-ribosylation of both PARP-1 and PARP-2. PARP-2, similar to PARP-1, negatively regulates specific TGFbeta target genes (fibronectin, Smad7) and Smad transcriptional responses.
Functions: nucleus; regulation of DNA-templated transcription; regulation of gene expression; regulation of cell population proliferation; protein poly-ADP-ribosylation; response to transforming growth factor beta
